PR:P06493
Homo sapiens, iPTMnet

Substrates (phosphorylation sites) (1):
- FOXO1 (forkhead box O1): S249 (PRO); PMID 18356527
